Pathway figure: Graphical representation of IFNG signaling pathway
Paper: Comprehensive network map of interferon gamma signaling. Mohd Younis Bhat, et al. J Cell Commun Signal. 2018 Dec;12(4):745-751. PMC6235777, F1
Candidate Homo sapiens genes, from OCR of the figure and alias matching: SRC, RARA, AN, BOC, FOS, AREG, PLAA, DAP, AR

Caption: A graphical representation of IFN-γ signaling pathway. The pathway map represents reactions of IFN-γ signaling pathway that are documented in NetPath. Different types of reactions and molecules are distinguished with different colors and arrows as provided in the legend. Solid arrows represent direct reactions and a dashed arrow represents reactions whose mechanisms are currently unknown. Post-translational modifications with site and residues are also provided in the map
